Ortholog: interferon gamma
KEGG ortholog K04687
Symbol: IFNG

## Pathways
* Proteasome (map03050)
* Cytokine-cytokine receptor interaction (map04060)
* HIF-1 signaling pathway (map04066)
* Necroptosis (map04217)
* TGF-beta signaling pathway (map04350)
* Osteoclast differentiation (map04380)
* Antigen processing and presentation (map04612)
* JAK-STAT signaling pathway (map04630)
* Natural killer cell mediated cytotoxicity (map04650)
* IL-17 signaling pathway (map04657)
* Th1 and Th2 cell differentiation (map04658)
* Th17 cell differentiation (map04659)
* T cell receptor signaling pathway (map04660)
* Type I diabetes mellitus (map04940)
* Leishmaniasis (map05140)
* Chagas disease (map05142)
* African trypanosomiasis (map05143)
* Malaria (map05144)
* Toxoplasmosis (map05145)
* Amoebiasis (map05146)
* Tuberculosis (map05152)
* Hepatitis C (map05160)
* Influenza A (map05164)
* Herpes simplex virus 1 infection (map05168)
* Pathways in cancer (map05200)
* PD-L1 expression and PD-1 checkpoint pathway in cancer (map05235)
* Inflammatory bowel disease (map05321)
* Systemic lupus erythematosus (map05322)
* Rheumatoid arthritis (map05323)
* Allograft rejection (map05330)
* Graft-versus-host disease (map05332)
* Fluid shear stress and atherosclerosis (map05418)

## Diseases
* Allograft rejection (H00083)
* Graft-versus-host disease (H00084)
* Tuberculosis (H00342)
* Hepatitis C (H00413)
* Aplastic anemia (H01132)
* HIV infection (H01563)
* Primary immunodeficiency disease (H01725)

## Functional classification
* KEGG Orthology (KO) > Brite Hierarchies > Protein families: genetic information processing > Proteasome
* KEGG Orthology (KO) > Brite Hierarchies > Protein families: signaling and cellular processes > Cytokines and neuropeptides
* KEGG Orthology (KO) > Brite Hierarchies > Protein families: signaling and cellular processes > Glycosaminoglycan binding proteins
* Proteasome > Eukaryotic proteasome > Assembling factors > Other assembling factors
* Cytokines and neuropeptides > Cytokines > Interferons
* Glycosaminoglycan binding proteins > Heparan sulfate / Heparin > Cytokines

## Genes in model organisms
* Homo sapiens (human): IFNG
* Mus musculus (house mouse): Ifng
* Rattus norvegicus (rat): Ifng
* Danio rerio (zebrafish): ifng1

## Cross-references
* GO: 0005133

## References
* Kunis G et al. IFN-gamma-dependent activation of the brain's choroid plexus for CNS immune surveillance and repair. Brain 136:3427-40 (2013) doi:10.1093/brain/awt259
* Nishi T et al. Cloning and expression of a novel variant of human interferon-gamma cDNA. J Biochem 97:153-9 (1985) PMID:2860101
